A drug group

Class:
  Antineoplastic
  DG01682  Anthracycline antineoplastic
  DG01529  Topoisomerase inhibitor
  DG01527  Topoisomerase II inhibitor

The drug group described above: Doxorubicin
KEGG drug group DG00696

Members:
  D03899  Doxorubicin (USAN/INN)
  D01275  Doxorubicin hydrochloride (JP18/USP)  <JP/US>

Comment:
  ATC code: L01DB01
